Electron transfer in Xenopus tropicalis (Western clawed frog) (Silurana tropicalis)

Class: Energy metabolism

Member: N-fatty-acyl-amino acid synthase/hydrolase PM20D1, gene pm20d1, UniProt Q08BT9, EC 3.5.1.114, 3.5.1.14
  an N-acyl-L-amino acid + H2O <=> an L-alpha-amino acid + a carboxylate [RHEA:15565]
  an N-acyl-aromatic L-alpha-amino acid + H2O <=> an aromatic L-alpha-amino acid + a carboxylate [RHEA:54184]
  N-(5Z,8Z,11Z,14Z)-eicosatetraenoyl-glycine + H2O <=> (5Z,8Z,11Z,14Z)-eicosatetraenoate + glycine [RHEA:64108]
  N-hexadecanoyl-L-phenylalanine + H2O => hexadecanoate + L-phenylalanine [RHEA:64124]
  N-octadecanoyl-L-phenylalanine + H2O => octadecanoate + L-phenylalanine [RHEA:64128]
  N-(4Z,7Z,10Z,13Z,16Z,19Z-docosahexaenoyl)-L-phenylalanine + H2O => (4Z,7Z,10Z,13Z,16Z,19Z)-docosahexaenoate + L-phenylalanine [RHEA:64132]
  N-(9Z-octadecenoyl)-L-asparagine + H2O => L-asparagine + (9Z)-octadecenoate [RHEA:64136]
  N-(9Z-octadecenoyl)glycine + H2O => (9Z)-octadecenoate + glycine [RHEA:51316]
  N-(9Z-octadecenoyl)-L-lysine + H2O => L-lysine + (9Z)-octadecenoate [RHEA:64192]
  N-(9Z-octadecenoyl)-L-methionine + H2O => (9Z)-octadecenoate + L-methionine [RHEA:64144]
  N-(9Z-octadecenoyl)-L-serine + H2O => L-serine + (9Z)-octadecenoate [RHEA:51352]
  N-(9Z-octadecenoyl)-L-tryptophan + H2O => L-tryptophan + (9Z)-octadecenoate [RHEA:64176]
  N-(9Z-octadecenoyl)-L-tyrosine + H2O => L-tyrosine + (9Z)-octadecenoate [RHEA:64184]
  N-(9Z-octadecenoyl)-L-glutamine + H2O => L-glutamine + (9Z)-octadecenoate [RHEA:51356]
  N-(5Z,8Z,11Z,14Z-eicosatetraenoyl)-L-serine + H2O <=> (5Z,8Z,11Z,14Z)-eicosatetraenoate + L-serine [RHEA:64116]
  (5Z,8Z,11Z,14Z)-eicosatetraenoate + L-phenylalanine <=> N-(5Z,8Z,11Z,14Z-eicosatetraenoyl)-L-phenylalanine + H2O [RHEA:51312]
  N-(9Z-octadecenoyl)-L-leucine + H2O <=> L-leucine + (9Z)-octadecenoate [RHEA:51360]
  L-phenylalanine + (9Z)-octadecenoate <=> N-(9Z-octadecenoyl)-L-phenylalanine + H2O [RHEA:51300]
  Regulation: Lipoproteins are powerful coactivators of PM20D1 activity in vitro and NAA biosynthesis in vivo.
  Location: Secreted
  Evidence for the pathway: by similarity
